ADA (Homo sapiens): relations recorded in Comparative Toxicogenomics Database
Pathway Commons computed the links between genes from records about chemicals. Many just mean that two genes share a chemical or a treatment in the cited papers.

ADA catalyses a step that follows the step catalysed by SLC29A1 [PMID 9396714, 10722669, 11179696, 12381379, 12838422, 14607828 and 5 more]; SLC29A2 [PMID 9396714, 10722669, 12381379, 12838422, 15016824, 16221767 and 1 more].
ADA catalyses a step that precedes the step catalysed by SOD2 [PMID 10947063, 15964507, 16619034, 17895890, 18930813, 19265433 and 2 more].
ADA changes the state of CCL2 [PMID 10947063, 19158351]; SERPINE1 [PMID 10947063, 11681624]; TGFB1 [PMID 10947063, 19268487].
ADA controls consumption of adenosine [PMID 2166947, 2783588, 3182793, 6947796, 12381379, 15016824 and 2 more]; diquat [PMID 10947063]; paraquat [PMID 10947063].
ADA controls production of inosine [PMID 3182793, 6947796, 12381379, 15016824, 16221767]; superoxide [PMID 10947063].
ADA has its expression controlled by INS [PMID 28628672]; NOG [PMID 27188386].
ADA is affected by 17beta-estradiol [PMID 20660070]; 2,3,7,8-tetrachlorodibenzodioxine [PMID 19901195]; 2-methylcholine [PMID 21179406]; 3-isobutyl-1-methyl-7H-xanthine [PMID 28628672]; 4,4'-sulfonyldiphenol [PMID 34186270]; 4-\{[(5,5,8,8-tetramethyl-5,6,7,8-tetrahydronaphthalen-2-yl)carbonyl]amino\}benzoic acid [PMID 16982809]; 5-aza-2'-deoxycytidine [PMID 23300844]; CGP 52608 [PMID 28238834]; Lactic Acid [PMID 30851411]; N(alpha)-methyl-L-tryptophan [PMID 31054353]; Resveratrol [PMID 23557933]; Rosiglitazone [PMID 16982809]; S-(1,2-dichlorovinyl)-L-cysteine [PMID 35811015]; acrylamide [PMID 32763439]; afimoxifene [PMID 19901195]; all-trans-retinoic acid [PMID 15498508, 15894607, 33167477]; atrazine [PMID 22378314]; belinostat [PMID 26272509, 27188386]; benzo[a]pyrene [PMID 20106945, 21632981, 22316170]; bisphenol A [PMID 31601247]; bisphenol F [PMID 28628672]; cisplatin [PMID 23300844, 27392435]; cobalt dichloride [PMID 19320972, 19376846, 24386269]; corticotropin [PMID 8868375]; cyclosporin A [PMID 25562108].
ADA is affected by dexamethasone [PMID 28628672]; diuron [PMID 35967413]; dorsomorphin [PMID 27188386]; doxorubicin [PMID 29803840]; entinostat [PMID 27188386]; ethyl methanesulfonate [PMID 23649840]; fulvestrant [PMID 31601247]; indometacin [PMID 28628672]; lipopolysaccharide [PMID 35811015]; nickel sulfate [PMID 22714537]; oxaliplatin [PMID 17762391]; panobinostat [PMID 26272509, 27188386]; paracetamol [PMID 17585979, 29067470]; perfluorohexanesulfonic acid [PMID 25812627]; perfluorononanoic acid [PMID 25812627]; perfluorooctane-1-sulfonic acid [PMID 25812627]; perfluorooctanoic acid [PMID 25812627]; phenylmercury acetate [PMID 26272509, 27188386]; potassium chromate [PMID 22714537]; progesterone [PMID 20660070]; quercetin [PMID 21632981]; rotenone [PMID 29955902]; sodium arsenite [PMID 20816728]; sulforaphane [PMID 31838189]; sunitinib [PMID 31533062].
ADA is affected by tamibarotene [PMID 15498508]; temozolomide [PMID 31758290]; trichostatin A [PMID 26272509, 27188386]; tris(2-butoxyethyl) phosphate [PMID 29024780]; valproic acid [PMID 23179753, 25979313, 26272509, 27188386, 28001369]; vorinostat [PMID 20543569]; zidovudine [PMID 2261134].
ADA is in a complex with RORA.